One subsystem of iUMN146_1321, a genome-scale metabolic model of Escherichia coli UM146: 120 reactions and 81 genes.

1. Silver transport out via proton antiport
   Silver [cytosol] + H+ [extracellular space] -> Silver [extracellular space] + H+ [cytosol]
   Genes: UM146_14655 and UM146_14650 and UM146_14645 and UM146_14640

2. Aerobactin reductase
   2 Aerobactin + FADH2 -> 2 Aerobactin minus Fe3 + FAD + 2 Fe2+ + 2 H+  (cytosol)

3. Aerobactin secretion (to periplasm)
   Aerobactin minus Fe3 [cytosol] + H+ [periplasm] -> Aerobactin minus Fe3 [periplasm] + H+ [cytosol]

4. Iron (Fe+2) transport out via proton antiport (periplasm)
   Fe2+ [cytosol] + H+ [periplasm] -> Fe2+ [periplasm] + H+ [cytosol]
   Genes: fieF [UM146_19805]

5. Iron (+2) transport in via permease (no H+)
   Fe2+ [periplasm] -> Fe2+ [cytosol]
   Genes: UM146_01095

6. Iron (II) transport via ABC system (periplasm)
   ATP [cytosol] + Fe2+ [periplasm] + H2O [cytosol] -> ADP [cytosol] + Fe2+ [cytosol] + H+ [cytosol] + Phosphate [cytosol]
   Genes: feoB [UM146_17100]

7. Iron (II) transport in via proton symport (periplasm)
   Fe2+ [periplasm] + H+ [periplasm] -> Fe2+ [cytosol] + H+ [cytosol]
   Genes: UM146_04640

8. Ferroxidase, EC 1.16.3.1
   4 Fe2+ + 4 H+ + O2 -> 4 Iron (Fe3+) + 2 H2O  (periplasm)
   Genes: UM146_23420

9. Iron (III) transport via ABC system (periplasm to cytoplasm), EC 3.6.3.30
   ATP [cytosol] + Iron (Fe3+) [periplasm] + H2O [cytosol] -> ADP [cytosol] + Iron (Fe3+) [cytosol] + H+ [cytosol] + Phosphate [cytosol]

10. Aerobactin reductase
   2 Aerobactin + Reduced FMN -> 2 Aerobactin minus Fe3 + 2 Fe2+ + FMN + 2 H+  (cytosol)

11. Aerobactin reductase
   2 Aerobactin + Reduced riboflavin -> 2 Aerobactin minus Fe3 + 2 Fe2+ + 2 H+ + Riboflavin  (cytosol)

12. Aerobactin Fe-loading reaction (spontaneous)
   Aerobactin minus Fe3 + Iron (Fe3+) -> Aerobactin  (extracellular space)
   Genes: none (spontaneous)

13. Chloride transport out via proton antiport (2:1) (periplasm)
   2 Chloride [periplasm] + H+ [cytosol] -> 2 Chloride [cytosol] + H+ [periplasm]
   Genes: UM146_23590 or UM146_09205

14. Coprogen(Fe(III)) reductase
   2 Coprogen + FADH2 -> 2 Coprogen unloaded (no Fe(III)) + FAD + 2 Fe2+ + 2 H+  (cytosol)

15. Coprogen unloaded secretion
   Coprogen unloaded (no Fe(III)) [cytosol] + H+ [periplasm] -> Coprogen unloaded (no Fe(III)) [periplasm] + H+ [cytosol]

16. Coprogen unloaded secretion (extracellular)
   Coprogen unloaded (no Fe(III)) [periplasm] + H+ [periplasm] -> Coprogen unloaded (no Fe(III)) [extracellular space] + H+ [cytosol]

17. Coprogen Fe-loading reaction (spontaneaous)
   Coprogen unloaded (no Fe(III)) + Iron (Fe3+) -> Coprogen  (extracellular space)
   Genes: none (spontaneous)

18. Coprogen(Fe(III)) reductase
   2 Coprogen + Reduced FMN -> 2 Coprogen unloaded (no Fe(III)) + 2 Fe2+ + FMN + 2 H+  (cytosol)

19. Coprogen(Fe(III)) reductase
   2 Coprogen + Reduced riboflavin -> 2 Coprogen unloaded (no Fe(III)) + 2 Fe2+ + 2 H+ + Riboflavin  (cytosol)

20. Calcium (Ca+2) transport out via proton antiport (periplasm)
   Calcium [cytosol] + H+ [periplasm] -> Calcium [periplasm] + H+ [cytosol]
   Genes: UM146_10975

21. Calcium / sodium antiporter (1:1)
   Calcium [cytosol] + Sodium [periplasm] <-> Calcium [periplasm] + Sodium [cytosol]
   Genes: UM146_00400

22. Copper (Cu +1) ABC transporter (periplasm), EC 3.6.3.54
   ATP [cytosol] + Cu+ [cytosol] + H2O [cytosol] -> ADP [cytosol] + Cu+ [periplasm] + H+ [cytosol] + Phosphate [cytosol]
   Genes: copA [UM146_14925]

23. Cuprous Oxidase (Cu+1), EC 1.16.3
   4 Cu+ + 4 H+ + O2 -> 4 Copper + 2 H2O  (periplasm)
   Genes: UM146_23420

24. Copper transport in via permease (no H+)
   Copper [periplasm] -> Copper [cytosol]
   Genes: UM146_01095

25. Copper (Cu+2) ABC transporter (periplasm), EC 3.6.3.4
   ATP [cytosol] + Copper [cytosol] + H2O [cytosol] -> ADP [cytosol] + Copper [periplasm] + H+ [cytosol] + Phosphate [cytosol]
   Genes: zntA [UM146_17470]

26. Cyanide sulfurtransferase (periplasmic), EC 2.8.1.1
   Hydrogen cyanide + Thiosulfate -> H+ + Sulfite + Thiocyanate  (periplasm)
   Genes: UM146_10235

27. Ferric 2,3-dihydroxybenzoylserine transport via ABC system (periplasm)
   ATP [cytosol] + Ferric 2,3-dihydroxybenzoylserine [periplasm] + H2O [cytosol] -> ADP [cytosol] + Ferric 2,3-dihydroxybenzoylserine [cytosol] + H+ [cytosol] + Phosphate [cytosol]
   Genes: UM146_14545 and UM146_14565 and UM146_14555 and UM146_14560

28. Release of Fe(III) from ferric 2,3-dihydroxybenzoylserine
   Ferric 2,3-dihydroxybenzoylserine -> 2,3-dihydroxybenzoylserine + Iron (Fe3+)  (cytosol)

29. Ferric-dicitrate transport via ABC system (periplasm)
   ATP [cytosol] + Fe(III)hydroxamate [periplasm] + H2O [cytosol] -> ADP [cytosol] + Fe(III)hydroxamate [cytosol] + H+ [cytosol] + Phosphate [cytosol]
   Genes: UM146_23580 and UM146_23570 and UM146_23575

30. Fe(III)hydroxamate reductase
   FADH2 + 2 Fe(III)hydroxamate -> FAD + 2 Fe2+ + 2 Fe(III)hydoxamate, unloaded + 2 H+  (cytosol)

31. Fe(III)hydroxamate unloaded secretion
   Fe(III)hydoxamate, unloaded [cytosol] + H+ [periplasm] -> Fe(III)hydoxamate, unloaded [periplasm] + H+ [cytosol]

32. Fe(III)hydroxamate unloaded secretion (extracellular)
   Fe(III)hydoxamate, unloaded [periplasm] + H+ [periplasm] -> Fe(III)hydoxamate, unloaded [extracellular space] + H+ [cytosol]

33. Fe(III) hydroxamate Fe-loading reaction (spontaneaous)
   Iron (Fe3+) + Fe(III)hydoxamate, unloaded -> Fe(III)hydroxamate  (extracellular space)
   Genes: none (spontaneous)

34. Fe(III)hydroxamate reductase
   2 Fe(III)hydroxamate + Reduced FMN -> 2 Fe2+ + 2 Fe(III)hydoxamate, unloaded + FMN + 2 H+  (cytosol)

35. Fe(III)hydroxamate reductase
   2 Fe(III)hydroxamate + Reduced riboflavin -> 2 Fe2+ + 2 Fe(III)hydoxamate, unloaded + 2 H+ + Riboflavin  (cytosol)

36. FMNH2-dependent monooxygenase, EC 1.14.14.5
   Reduced FMN + Isethionic acid + O2 -> FMN + Glycolaldehyde + H2O + H+ + Sulfite  (cytosol)
   Genes: UM146_12870

37. FMNH2-dependent monooxygenase (methanesulfonate), EC 1.14.14.34, 1.14.14.5
   Reduced FMN + Methanesulfonate + O2 -> Formaldehyde + FMN + H2O + H+ + Sulfite  (cytosol)
   Genes: UM146_12870

38. FMNH2-dependent monooxygenase (ethanesulfonate)
   Ethanesulfonate + Reduced FMN + O2 -> Acetaldehyde + FMN + H2O + H+ + Sulfite  (cytosol)
   Genes: UM146_12870

39. FMNH2-dependent monooxygenase (butanesulfonate), EC 1.14.14.5
   Butanesulfonate + Reduced FMN + O2 -> Butanal + FMN + H2O + H+ + Sulfite  (cytosol)
   Genes: UM146_12870

40. FMNH2-dependent monooxygenase (sulfoacetate)
   Reduced FMN + O2 + Sulfoacetate -> FMN + Glyoxylate + H2O + H+ + Sulfite  (cytosol)
   Genes: UM146_12870

41. Ferrichrome transport via ABC system (periplasm), EC 3.6.3.34
   ATP [cytosol] + Ferrichrome [periplasm] + H2O [cytosol] -> ADP [cytosol] + Ferrichrome [cytosol] + H+ [cytosol] + Phosphate [cytosol]
   Genes: UM146_23580 and UM146_23570 and UM146_23575

42. Ferrichrome reductase
   FADH2 + 2 Ferrichrome -> FAD + 2 Fe2+ + 2 Ferrichrome minus Fe(III) + 2 H+  (cytosol)

43. Ferrichrome (minus Fe) secretion (to periplasm)
   Ferrichrome minus Fe(III) [cytosol] + H+ [periplasm] -> Ferrichrome minus Fe(III) [periplasm] + H+ [cytosol]

44. Ferrichrome (minus Fe) secretion (to extracellular)
   Ferrichrome minus Fe(III) [periplasm] + H+ [periplasm] -> Ferrichrome minus Fe(III) [extracellular space] + H+ [cytosol]

45. Ferrichrome Fe(III)-loading reaction (spontaneous)
   Iron (Fe3+) + Ferrichrome minus Fe(III) -> Ferrichrome  (extracellular space)
   Genes: none (spontaneous)

46. Ferrichrome reductase
   2 Ferrichrome + Reduced FMN -> 2 Fe2+ + 2 Ferrichrome minus Fe(III) + FMN + 2 H+  (cytosol)

47. Ferrichrome reductase
   2 Ferrichrome + Reduced riboflavin -> 2 Fe2+ + 2 Ferrichrome minus Fe(III) + 2 H+ + Riboflavin  (cytosol)

48. Fe-enterobactin transport via ABC system (periplasm), EC 3.6.3.34
   ATP [cytosol] + Fe-enterobactin [periplasm] + H2O [cytosol] -> ADP [cytosol] + Fe-enterobactin [cytosol] + H+ [cytosol] + Phosphate [cytosol]
   Genes: UM146_14545 and UM146_14565 and UM146_14555 and UM146_14560

49. Enterochelin Esterase (Fe containing)
   Fe-enterobactin + 3 H2O -> 3 2,3-dihydroxybenzoylserine + Iron (Fe3+) + 3 H+  (cytosol)
   Genes: UM146_14585

50. Fe-enterobactin reduction (Fe(III)-unloading)
   FADH2 + 2 Fe-enterobactin -> 2 Enterochelin + FAD + 2 Fe2+ + 2 H+  (cytosol)

51. Enterochelin Esterase, EC 3.1.1
   Enterochelin + 3 H2O -> 3 2,3-dihydroxybenzoylserine + 3 H+  (cytosol)
   Genes: UM146_14585

52. Glycosyl transferase
   Enterochelin + UDPglucose -> Enterobactin monoglycosylated + H+ + UDP  (cytosol)
   Genes: UM146_12295

53. Glycosyl transferase
   Enterobactin monoglycosylated + UDPglucose -> H+ + Salmochelin-S4 + UDP  (cytosol)
   Genes: UM146_12295

54. Enterobactin hydrolase
   Enterochelin + H2O -> 2-3-dihydroxybenzoylserine trimer  (cytosol)
   Genes: UM146_14585

55. Fe-enterobactin reduction (Fe(III)-unloading)
   2 Fe-enterobactin + Reduced FMN -> 2 Enterochelin + 2 Fe2+ + FMN + 2 H+  (cytosol)

56. Fe-enterobactin reduction (Fe(III)-unloading)
   2 Fe-enterobactin + Reduced riboflavin -> 2 Enterochelin + 2 Fe2+ + 2 H+ + Riboflavin  (cytosol)

57. Enterochelin transport (secretion periplasm)
   Enterochelin [periplasm] + H+ [periplasm] -> Enterochelin [extracellular space] + H+ [cytosol]
   Genes: tolC [UM146_01130]

58. Enterobactin Fe(III) binding (spontaneous)
   Enterochelin + Iron (Fe3+) -> Fe-enterobactin  (extracellular space)
   Genes: none (spontaneous)

59. Ferroxamine transport via ABC system (periplasm)
   ATP [cytosol] + Generic ferrioxamine-Fe-III [periplasm] + H2O [cytosol] -> ADP [cytosol] + Generic ferrioxamine-Fe-III [cytosol] + H+ [cytosol] + Phosphate [cytosol]
   Genes: UM146_23580 and UM146_23570 and UM146_23575

60. Ferroxamine reductase
   FADH2 + 2 Generic ferrioxamine-Fe-III -> FAD + 2 Fe2+ + 2 Ferroxamine minus Fe(3) + 2 H+  (cytosol)
   Genes: UM146_22590

61. Ferroxamine (minus Fe3) secretion (to periplasm)
   Ferroxamine minus Fe(3) [cytosol] + H+ [periplasm] -> Ferroxamine minus Fe(3) [periplasm] + H+ [cytosol]

62. Ferroxamine (minus Fe3) secretion (to extracellular)
   Ferroxamine minus Fe(3) [periplasm] + H+ [periplasm] -> Ferroxamine minus Fe(3) [extracellular space] + H+ [cytosol]

63. Ferroxamine Fe3-loading reaction (spontaneous)
   Iron (Fe3+) + Ferroxamine minus Fe(3) -> Generic ferrioxamine-Fe-III  (extracellular space)
   Genes: none (spontaneous)

64. Ferroxamine reductase
   2 Generic ferrioxamine-Fe-III + Reduced FMN -> 2 Fe2+ + 2 Ferroxamine minus Fe(3) + FMN + 2 H+  (cytosol)
   Genes: UM146_22590

65. Ferroxamine reductase
   2 Generic ferrioxamine-Fe-III + Reduced riboflavin -> 2 Fe2+ + 2 Ferroxamine minus Fe(3) + 2 H+ + Riboflavin  (cytosol)
   Genes: UM146_22590

66. Mercury (Hg+2) ABC transporter (periplasm)
   ATP [cytosol] + H2O [cytosol] + Mercury charged 2 [cytosol] -> ADP [cytosol] + H+ [cytosol] + Mercury charged 2 [periplasm] + Phosphate [cytosol]
   Genes: zntA [UM146_17470]

67. Mercury (Hg+2) transport out via proton antiport (periplasm)
   H+ [periplasm] + Mercury charged 2 [cytosol] -> H+ [cytosol] + Mercury charged 2 [periplasm]
   Genes: fieF [UM146_19805]

68. Hydrogen sulfide oxidation
   Hydrogen sulfide + 2 O2 -> 2 H+ + Sulfate  (cytosol)

69. Molybdate transport via ABC system (periplasm), EC 3.6.3.29
   ATP [cytosol] + H2O [cytosol] + Molybdate [periplasm] -> ADP [cytosol] + H+ [cytosol] + Molybdate [cytosol] + Phosphate [cytosol]
   Genes: (modA [UM146_13840] and modB [UM146_13835] and modC [UM146_13830]) or (UM146_04515 and UM146_04505 and cysW [UM146_04510] and UM146_19815) or (UM146_04515 and UM146_04500 and UM146_04505 and cysW [UM146_04510])

70. Sodium proton antiporter (H:NA is 1.5) (periplasm)
   3 H+ [periplasm] + 2 Sodium [cytosol] -> 3 H+ [cytosol] + 2 Sodium [periplasm]
   Genes: nhaB [UM146_11155]

71. Sodium proton antiporter (H:NA is 2) (periplasm)
   2 H+ [periplasm] + Sodium [cytosol] -> 2 H+ [cytosol] + Sodium [periplasm]
   Genes: nhaA [UM146_22875]

72. Sodium transport out via proton antiport (cytoplasm to periplasm)
   H+ [periplasm] + Sodium [cytosol] -> H+ [cytosol] + Sodium [periplasm]
   Genes: UM146_13440 or UM146_10975

73. Nitrious oxide transport (diffusion)
   Nitrous oxide [periplasm] <-> Nitrous oxide [cytosol]
   Genes: none (spontaneous)

74. Ammonia reversible transport (periplasm)
   Ammonium [periplasm] <-> Ammonium [cytosol]
   Genes: UM146_15100 (can also be spontaneous)

75. Magnesium (Mg+2) transport in/out via proton antiport (periplasm)
   2 H+ [cytosol] + Magnesium [periplasm] <-> 2 H+ [periplasm] + Magnesium [cytosol]

76. Magnesium (+2) transport in via diffusion
   Magnesium [periplasm] -> Magnesium [cytosol]
   Genes: UM146_19215

77. NO transport (diffusion)
   Nitric oxide [periplasm] <-> Nitric oxide [cytosol]
   Genes: none (spontaneous)

78. Magnesium (Mg+2) ABC transporter (ubtake, periplasm), EC 3.6.3.2
   ATP [cytosol] + H2O [cytosol] + Magnesium [periplasm] -> ADP [cytosol] + H+ [cytosol] + Magnesium [cytosol] + Phosphate [cytosol]
   Genes: UM146_21475

79. O2 transport via diffusion (periplasm)
   O2 [periplasm] <-> O2 [cytosol]
   Genes: none (spontaneous)

80. Phosphate reversible transport via symport (periplasm)
   H+ [periplasm] + Phosphate [periplasm] <-> H+ [cytosol] + Phosphate [cytosol]
   Genes: UM146_01420

81. Phosphate transport via ABC system (uptake, periplasm), EC 3.6.3.27
   ATP [cytosol] + H2O [cytosol] + Phosphate [periplasm] -> ADP [cytosol] + H+ [cytosol] + 2 Phosphate [cytosol]
   Genes: pstA [UM146_18820] and pstB [UM146_18815] and pstC [UM146_18825] and UM146_18830

82. Selenite transport via proton symport (periplasm)
   H+ [periplasm] + Selenite [periplasm] -> H+ [cytosol] + Selenite [cytosol]
   Genes: UM146_04515 and UM146_04500 and UM146_04505 and cysW [UM146_04510]

83. Selenate glutathione reductase
   4 Reduced glutathione + 2 H+ + Selenite -> Selenodiglutathione + Oxidized glutathione + 3 H2O  (cytosol)

84. Selenate glutathione reductase II
   Selenodiglutathione + H+ + NADPH -> Glutathiolselenolate + Reduced glutathione + NADP+  (cytosol)

85. Selenate glutathione reductase III
   Glutathiolselenolate + NADPH -> Reduced glutathione + NADP+ + Selenide  (cytosol)

86. Arsenate reductase, EC 1.20.4.1
   Arsenate + 2 Reduced glutathione -> Arsenite + Oxidized glutathione + H2O  (cytosol)
   Genes: UM146_17640 and UM146_12010

87. SO2 transport via diffusion (periplasm)
   Sulfur dioxide [periplasm] <-> Sulfur dioxide [cytosol]
   Genes: none (spontaneous)

88. Sulfate transport in via proton symport (periplasm to cytoplasm)
   H+ [periplasm] + Sulfate [periplasm] -> H+ [cytosol] + Sulfate [cytosol]
   Genes: UM146_11030

89. Selenate transport via proton symport (periplasm)
   2 H+ [periplasm] + Selenate [periplasm] -> 2 H+ [cytosol] + Selenate [cytosol]
   Genes: UM146_04515 and UM146_04500 and UM146_04505 and cysW [UM146_04510]

90. Selenate reductase
   Menaquinol 8 + Selenate -> H2O + Menaquinone 8 + Selenite  (cytosol)
   Genes: ynfE and UM146_09225 and UM146_09220 and UM146_09215

91. Sulfate transport via ABC system (periplasm), EC 3.6.3.25
   ATP [cytosol] + H2O [cytosol] + Sulfate [periplasm] -> ADP [cytosol] + H+ [cytosol] + Phosphate [cytosol] + Sulfate [cytosol]
   Genes: (UM146_04515 and UM146_04500 and UM146_04505 and cysW [UM146_04510]) or (modA [UM146_13840] and modB [UM146_13835] and modC [UM146_13830]) or (UM146_04515 and UM146_04505 and cysW [UM146_04510] and UM146_19815)

92. Thiosulfate transport via ABC system (periplasm), EC 3.6.3.25
   ATP [cytosol] + H2O [cytosol] + Thiosulfate [periplasm] -> ADP [cytosol] + H+ [cytosol] + Phosphate [cytosol] + Thiosulfate [cytosol]
   Genes: (UM146_04515 and UM146_04500 and UM146_04505 and cysW [UM146_04510]) or (UM146_04515 and UM146_04505 and cysW [UM146_04510] and UM146_19815)

93. Tungstate transport via ABC system (periplasm), EC 3.6.3.55
   ATP [cytosol] + H2O [cytosol] + Tungstate [periplasm] -> ADP [cytosol] + H+ [cytosol] + Phosphate [cytosol] + Tungstate [cytosol]
   Genes: modA [UM146_13840] and modB [UM146_13835] and modC [UM146_13830]

94. Salmochelin S4 Fe III binding spontaneous
   Iron (Fe3+) + Salmochelin-S4 -> Salmochelin-S4-Fe-III  (extracellular space)
   Genes: none (spontaneous)

95. Salmochelin S4 Fe III transport via ABC system periplasm
   ATP [cytosol] + H2O [cytosol] + Salmochelin-S4-Fe-III [periplasm] -> ADP [cytosol] + H+ [cytosol] + Phosphate [cytosol] + Salmochelin-S4-Fe-III [cytosol]
   Genes: UM146_14545 and UM146_14565 and UM146_14555 and UM146_14560

96. Salmochelin s2 Fe III sequestration
   Iron (Fe3+) + Salmochelin-S2 -> Salmochelin-S2-Fe-III  (extracellular space)
   Genes: none (spontaneous)

97. Salmochelin s2 Fe III import
   H+ [periplasm] + Salmochelin-S2-Fe-III [extracellular space] -> H+ [cytosol] + Salmochelin-S2-Fe-III [periplasm]
   Genes: UM146_12315

98. Salmochelin s2 Fe III transport via ABC system periplasm
   ATP [cytosol] + H2O [cytosol] + Salmochelin-S2-Fe-III [periplasm] -> ADP [cytosol] + H+ [cytosol] + Phosphate [cytosol] + Salmochelin-S2-Fe-III [cytosol]
   Genes: UM146_14545 and UM146_14565 and UM146_14555 and UM146_14560

99. Cobalt (Co+2) ABC transporter (periplasm)
   ATP [cytosol] + Co2+ [cytosol] + H2O [cytosol] -> ADP [cytosol] + Co2+ [periplasm] + H+ [cytosol] + Phosphate [cytosol]
   Genes: zntA [UM146_17470]

100. Cobalt transport in via permease (no H+)
   Co2+ [periplasm] -> Co2+ [cytosol]
   Genes: UM146_01095 or UM146_19215

101. Cobalt (Co+2) transport out via proton antiport (periplasm)
   Co2+ [cytosol] + H+ [periplasm] -> Co2+ [periplasm] + H+ [cytosol]
   Genes: UM146_13895 or fieF [UM146_19805]

102. Cadmium (Cd+2) ABC transporter (periplasm), EC 3.6.3.46, 3.6.3.3
   ATP [cytosol] + Cadmium [cytosol] + H2O [cytosol] -> ADP [cytosol] + Cadmium [periplasm] + H+ [cytosol] + Phosphate [cytosol]
   Genes: zntA [UM146_17470]

103. Cadmium (+2) transport in via permease (no H+)
   Cadmium [periplasm] -> Cadmium [cytosol]
   Genes: UM146_01095

104. Cadmium (Cd+2) transport out via proton antiport (periplasm)
   Cadmium [cytosol] + H+ [periplasm] -> Cadmium [periplasm] + H+ [cytosol]
   Genes: fieF [UM146_19805] or UM146_13895

105. Potassium ABC transporter (periplasm), EC 3.6.3.10, 3.6.3.12
   ATP [cytosol] + H2O [cytosol] + Potassium [periplasm] -> ADP [cytosol] + H+ [cytosol] + Potassium [cytosol] + Phosphate [cytosol]
   Genes: UM146_14080 and UM146_14085 and UM146_14090

106. Potassium transport out via proton antiport (periplasm)
   H+ [periplasm] + Potassium [cytosol] -> H+ [cytosol] + Potassium [periplasm]
   Genes: UM146_10975 or UM146_13440 or UM146_16825 or UM146_23015

107. Potassium transport in via proton symport (periplasm)
   H+ [periplasm] + Potassium [periplasm] -> H+ [cytosol] + Potassium [cytosol]
   Genes: (UM146_10285 and trkA [UM146_16355] and UM146_19500) or UM146_10820 or trkD [UM146_18925]

108. Nickle (Ni+2) ABC transporter (periplasm), EC 3.6.3.24
   ATP [cytosol] + H2O [cytosol] + Nickel [cytosol] -> ADP [cytosol] + H+ [cytosol] + Nickel [periplasm] + Phosphate [cytosol]
   Genes: zntA [UM146_17470]

109. Nickel (+2) transport in via permease (no H+)
   Nickel [periplasm] -> Nickel [cytosol]
   Genes: UM146_19215

110. Nickle (Ni+2) transport out via proton antiport (periplasm)
   H+ [periplasm] + Nickel [cytosol] -> H+ [cytosol] + Nickel [periplasm]
   Genes: fieF [UM146_19805] or UM146_13895

111. Nickel transport via ABC system (uptake, periplasm), EC 3.6.3.24
   ATP [cytosol] + H2O [cytosol] + Nickel [periplasm] -> ADP [cytosol] + H+ [cytosol] + Nickel [cytosol] + Phosphate [cytosol]
   Genes: (UM146_17505 and UM146_17510 and nikC [UM146_17515] and nikD [UM146_17520] and nikE [UM146_17525]) or UM146_21475

112. Nitrite transport in via proton symport, reversible (periplasm)
   H+ [periplasm] + Nitrite [periplasm] <-> H+ [cytosol] + Nitrite [cytosol]
   Genes: UM146_16920 or UM146_10940

113. Nitrate transport in via nitrite antiport (periplasm)
   Nitrite [cytosol] + Nitrate [periplasm] -> Nitrite [periplasm] + Nitrate [cytosol]
   Genes: UM146_10940 or UM146_09680

114. Manganese (Mn+2) transport out via proton antiport (periplasm)
   H+ [periplasm] + Manganese [cytosol] -> H+ [cytosol] + Manganese [periplasm]
   Genes: fieF [UM146_19805] or UM146_13895

115. Manganese transport in via permease (no H+)
   Manganese [periplasm] -> Manganese [cytosol]
   Genes: UM146_01095

116. Manganese Mn2 transport via ABC system periplasm, EC 3.6.3.35
   ATP [cytosol] + H2O [cytosol] + Manganese [periplasm] -> ADP [cytosol] + H+ [cytosol] + Manganese [cytosol] + Phosphate [cytosol]
   Genes: UM146_11305 and UM146_11310 and UM146_11315 and UM146_10045

117. Zinc (Zn+2) ABC transporter, efflux (periplasm), EC 3.6.3.5
   ATP [cytosol] + H2O [cytosol] + Zinc [cytosol] -> ADP [cytosol] + H+ [cytosol] + Phosphate [cytosol] + Zinc [periplasm]
   Genes: zntA [UM146_17470]

118. Zinc transport in via permease (no H+)
   Zinc [periplasm] -> Zinc [cytosol]
   Genes: UM146_01095

119. Zinc (Zn+2) transport out via proton antiport (periplasm)
   H+ [periplasm] + Zinc [cytosol] -> H+ [cytosol] + Zinc [periplasm]
   Genes: fieF [UM146_19805] or UM146_13895

120. Zinc (Zn+2) transport via ABC system (periplasm), EC 3.6.3.5
   ATP [cytosol] + H2O [cytosol] + Zinc [periplasm] -> ADP [cytosol] + H+ [cytosol] + Phosphate [cytosol] + Zinc [cytosol]
   Genes: znuA [UM146_07865] and znuB [UM146_07855] and znuC [UM146_07860]

Subsystem: Inorganic Ion Transport and Metabolism